Signaling by BRAF and RAF1 fusions

Organism: Homo sapiens
Source: Reactome R-HSA-6802952

Part of: Oncogenic MAPK signaling

In addition to the more prevalent point mutations, BRAF and RAF1 are also subject to activation as a result of translocation events that yield truncated or fusion products (Jones et al, 2008; Cin et al, 2011; Palanisamy et al, 2010; Ciampi et al, 2005; Stransky et al, 2014; Hutchinson et al, 2013; Zhang et al, 2013; Lee et al, 2012; Ricarte-Filho et al, 2013; reviewed in Lavoie and Therrien et al, 2015). In general these events put the C-terminal kinase domain of BRAF or RAF1 downstream of an N-terminal sequence provided by a partner protein. This removes the N-terminal region of the RAF protein, relieving the autoinhibition imposed by this region of the protein. In addition, some but not all of the fusion partner proteins have been shown to contain coiled-coil or other dimerization domains. Taken together, the fusion proteins are thought to dimerize constitutively and activate downstream signaling (Jones et al, 2008; Lee et al, 2012; Hutchinson et al, 2013; Ciampi et al, 2005; Cin et al, 2011; Stransky et al, 2014).
Evidence (PubMed): 21424530, 18974108, 24135138, 23583981, 25907612, 22745804, 20526349, 25204415, 15630448, 24345920

Steps in order:

(1) BRAF and RAF fusion mutant dimers are phosphorylated
Fusion mutants of BRAF and RAF1 are believed to form constitutive dimers and activate downstream signaling independent of RAS and external stimuli (Jones et al, 2008; Cin et al, 2011; Palanisamy et al, 2010; Ciampi et al, 2005; Stransky et al, 2014; Hutchinson et al, 2013; Zhang et al, 2013; Lee et al, 2012; Ricarte-Filho et al, 2013; reviewed in Lavoie and Therrien et al, 2015). The RAF portion of the fusion mutants may undergo phosphorylation of the N-region and activation loops similar to WT as shown in this reaction, although this has not been studied in detail. While WT RAF phosphorylation happens in the context of a complex with with RAS, this is unlikely to be the case for the fusion mutants, as many of these proteins lack the N-terminal RAS binding domain (reviewed in Lavoie and Therrien, 2015).
Equation: BRAF/RAF fusion dimers + 4 ATP -> 4 ADP + p-BRAF/RAF fusion dimers
Takes place in: cytosol
Catalyst: RAF activating kinases, protein serine/threonine/tyrosine kinase activity (EC 2.7.12.1)
Where:
  BRAF/RAF fusion dimers = any of AGK-BRAF fusion dimer, FAM131B-BRAF fusion dimer, KIAA1549-BRAF fusion dimer, PAPSS1-BRAF fusion dimer, SND1-BRAF fusion dimer, TRIM24-BRAF fusion dimer, AKAP9-BRAF fusion dimer, AGGF1-RAF1 fusion dimer, AGTRAP-BRAF fusion dimer, AP3B1-BRAF fusion dimer, ATG7-BRAF fusion dimer, BCL2L11-BRAF fusion dimer, CLCN6-RAF1 fusion dimer, ESRP1-RAF1 fusion dimer, FAM114A2-BRAF fusion dimer, FXR1-BRAF fusion dimer, KDM7A-BRAF fusion dimer, LMNA-RAF1 fusion dimer, BRAF-MACF1 fusion dimer, MPRIP-RAF1 fusion dimer, PAPD7-RAF1 fusion dimer, QKI-BRAF fusion dimer, TRAK1-RAF1 fusion dimer, ZC3HAV1-BRAF fusion dimer
  AGK-BRAF fusion dimer = complex of 2 AGK(1-33)InsW-BRAF(328-766) fusion
  AGK(1-33)InsW-BRAF(328-766) fusion: with Insertion of residues 328 to 766 at 34 from UniProt:P15056 BRAF, Replacement of residues 33 to 33 by HW, O-phospho-L-serine at 446, O-phospho-L-serine at 729
  FAM131B-BRAF fusion dimer = complex of 2 FAM131B(1-18)-BRAF(381-766) fusion
  FAM131B(1-18)-BRAF(381-766) fusion: with Insertion of residues 381 to 766 at 19 from UniProt:P15056 BRAF, O-phospho-L-serine at 446, O-phospho-L-serine at 729
  KIAA1549-BRAF fusion dimer = complex of 2 KIAA1549(1-1749)-BRAF(381-766) fusion
  KIAA1549(1-1749)-BRAF(381-766) fusion: with Insertion of residues 381 to 766 at 1750 from UniProt:P15056 BRAF, O-phospho-L-serine at 446, O-phospho-L-serine at 729
  PAPSS1-BRAF fusion dimer = complex of 2 PAPSS1(1-223)-BRAF(381-766) fusion
  PAPSS1(1-223)-BRAF(381-766) fusion: with Insertion of residues 381 to 766 at 224 from UniProt:P15056 BRAF, O-phospho-L-serine at 446, O-phospho-L-serine at 729
  SND1-BRAF fusion dimer = complex of 2 SND1(1-593)-BRAF(381-766) fusion
  SND1(1-593)-BRAF(381-766) fusion: with Insertion of residues 381 to 766 at 594 from UniProt:P15056 BRAF, O-phospho-L-serine at 446, O-phospho-L-serine at 729
  TRIM24-BRAF fusion dimer = complex of 2 TRIM24(1-510)-BRAF(381-766) fusion
  TRIM24(1-510)-BRAF(381-766) fusion: with Insertion of residues 381 to 766 at 511 from UniProt:P15056 BRAF, O-phospho-L-serine at 446, O-phospho-L-serine at 729
  AKAP9-BRAF fusion dimer = complex of 2 AKAP9(1-1118)-BRAF(381-766) fusion
  AKAP9(1-1118)-BRAF(381-766) fusion: with Insertion of residues 381 to 766 at 1119 from UniProt:P15056 BRAF, O-phospho-L-serine at 446, O-phospho-L-serine at 729
  AGGF1-RAF1 fusion dimer = complex of 2 AGGF(1-290)-RAF1(279-648) fusion (AGGF1)
  AGGF(1-290)-RAF1(279-648) fusion (AGGF1): with Insertion of residues 279 to 648 at 291 from UniProt:P04049 RAF1, O-phospho-L-serine at 621
  AGTRAP-BRAF fusion dimer = complex of 2 AGTRAP(1-159)-BRAF(288-545) fusion
  AGTRAP(1-159)-BRAF(288-545) fusion: with Insertion of residues 288 to 545 at 160 from UniProt:P15056 BRAF, O-phospho-L-serine at 446, O-phospho-L-serine at 729
  AP3B1-BRAF fusion dimer = complex of 2 AP3B1(1-859)-BRAF(381-766) fusion
  AP3B1(1-859)-BRAF(381-766) fusion: with Insertion of residues 381 to 766 at 860 from UniProt:P15056 BRAF, O-phospho-L-serine at 446, O-phospho-L-serine at 729
  ATG7-BRAF fusion dimer = complex of 2 ATG7(1-693)-BRAF(381-766) fusion
  ATG7(1-693)-BRAF(381-766) fusion: with Insertion of residues 381 to 766 at 694 from UniProt:P15056 BRAF, O-phospho-L-serine at 446, O-phospho-L-serine at 729
  BCL2L11-BRAF fusion dimer = complex of 2 BCL2L11(1-131)-BRAF(397-766) fusion
  BCL2L11(1-131)-BRAF(397-766) fusion: with Insertion of residues 397 to 766 at 132 from UniProt:P15056 BRAF, O-phospho-L-serine at 446, O-phospho-L-serine at 729
  CLCN6-RAF1 fusion dimer = complex of 2 CLCN6(1-49)-RAF1(279-648) fusion
  CLCN6(1-49)-RAF1(279-648) fusion: with Insertion of residues 279 to 648 at 50 from UniProt:P04049 RAF1, O-phospho-L-serine at 621
  ESRP1-RAF1 fusion dimer = complex of 2 ESRP1(1-606)-RAF1(227-648) fusion
  ESRP1(1-606)-RAF1(227-648) fusion: with Insertion of residues 227 to 648 at 607 from UniProt:P04049 RAF1, O-phospho-L-serine at 621
  FAM114A2-BRAF fusion dimer = complex of 2 FAM114A2(1-327)-BRAF(439-766) fusion
  FAM114A2(1-327)-BRAF(439-766) fusion: with Insertion of residues 439 to 766 at 328 from UniProt:P15056 BRAF, O-phospho-L-serine at 446, O-phospho-L-serine at 729
  FXR1-BRAF fusion dimer = complex of 2 FXR1(2-784)-BRAF(381-766) fusion
  FXR1(2-784)-BRAF(381-766) fusion: with Insertion of residues 381 to 766 at 785 from UniProt:P15056 BRAF, O-phospho-L-serine at 446, O-phospho-L-serine at 729
  KDM7A-BRAF fusion dimer = complex of 2 KDM7A(1-476)-BRAF(439-766) fusion
  KDM7A(1-476)-BRAF(439-766) fusion: with Insertion of residues 439 to 766 at 477 from UniProt:P15056 BRAF, O-phospho-L-serine at 446, O-phospho-L-serine at 729
  LMNA-RAF1 fusion dimer = complex of 2 LMNA(1-567)-RAF1(279-648) fusion
  LMNA(1-567)-RAF1(279-648) fusion: with Insertion of residues 279 to 648 at 568 from UniProt:P04049 RAF1, O-phospho-L-serine at 621
  BRAF-MACF1 fusion dimer = complex of 2 BRAF(1-380)-MACF1(600-7388)fusion
  BRAF(1-380)-MACF1(600-7388)fusion: with Insertion of residues 600 to 7388 at 381 from UniProt:Q9UPN3 MACF1, O-phospho-L-serine at 446, O-phospho-L-serine at 729
  MPRIP-RAF1 fusion dimer = complex of 2 MPRIP(2-1015)-RAF1(279-648) fusion
  MPRIP(2-1015)-RAF1(279-648) fusion: with Insertion of residues 279 to 648 at 1016 from UniProt:P04049 RAF1, O-phospho-L-serine at 621
  PAPD7-RAF1 fusion dimer = complex of 2 PAPD7(1-653)-RAF1(331-648) fusion (TENT4A)
  PAPD7(1-653)-RAF1(331-648) fusion (TENT4A): with Insertion of residues 331 to 648 at 654 from UniProt:P04049 RAF1, O-phospho-L-serine at 621
  QKI-BRAF fusion dimer = complex of 2 QKI(1-504)-RAF1(278-648) fusion
  QKI(1-504)-RAF1(278-648) fusion: with Insertion of residues 278 to 648 at 505 from UniProt:P04049 RAF1, O-phospho-L-serine at 446, O-phospho-L-serine at 729
  TRAK1-RAF1 fusion dimer = complex of 2 TRAK1(1-325)-RAF1(279-648) fusion
  TRAK1(1-325)-RAF1(279-648) fusion: with Insertion of residues 279 to 648 at 326 from UniProt:P04049 RAF1, O-phospho-L-serine at 621
  ZC3HAV1-BRAF fusion dimer = complex of 2 ZC3HAV1(2-624)-BRAF(439-766) fusion
  ZC3HAV1(2-624)-BRAF(439-766) fusion: with Insertion of residues 439 to 766 at 625 from UniProt:P15056 BRAF, O-phospho-L-serine at 446, O-phospho-L-serine at 729
  p-BRAF/RAF fusion dimers = any of p-AGK-BRAF fusion dimer, p-AKAP9-BRAF fusion dimer, p-FAM131B-BRAF fusion dimer, p-KIAA1549-BRAF fusion dimer, p-PAPSS1-BRAF fusion dimer, p-SND1-BRAF fusion dimer, p-TRIM24-BRAF fusion dimer, p-AGGF1-RAF1 fusion dimer, p-AGTRAP-BRAF fusion dimer, p-AP3B1-BRAF fusion dimer, p-ATG7-BRAF fusion dimer, p-BCL2L11-BRAF fusion dimer, p-CLCN6-RAF1 fusion dimer, p-ESRP1-RAF1 fusion dimer, p-FAM114A2-BRAF fusion dimer, p-FXR1-BRAF fusion dimer, p-KDM7A-BRAF fusion dimer, p-LMNA-RAF1 fusion dimer, p-BRAF-MACF1 fusion dimer, p-MPRIP-RAF1 fusion dimer, p-PAPD7-RAF1 fusion dimer, p-QKI-BRAF fusion dimer, p-TRAK1-RAF1 fusion dimer, p-ZC3HAV1-BRAF fusion dimer
  p-AGK-BRAF fusion dimer = complex of 2 AGK(1-33)InsW-p-BRAF(328-766) fusion
  AGK(1-33)InsW-p-BRAF(328-766) fusion: with Insertion of residues 328 to 766 at 34 from UniProt:P15056 BRAF, Replacement of residues 33 to 33 by HW, O-phospho-L-serine at 446, O-phospho-L-serine at 729, O-phospho-L-threonine at 599, O-phospho-L-serine at 602
  p-AKAP9-BRAF fusion dimer = complex of 2 AKAP9(1-1118)-p-BRAF(381-766) fusion
  AKAP9(1-1118)-p-BRAF(381-766) fusion: with Insertion of residues 381 to 766 at 1119 from UniProt:P15056 BRAF, O-phospho-L-serine at 446, O-phospho-L-serine at 729, O-phospho-L-threonine at 599, O-phospho-L-serine at 602
  p-FAM131B-BRAF fusion dimer = complex of 2 FAM131B(1-18)-p-BRAF(381-766) fusion
  FAM131B(1-18)-p-BRAF(381-766) fusion: with Insertion of residues 381 to 766 at 19 from UniProt:P15056 BRAF, O-phospho-L-serine at 446, O-phospho-L-serine at 729, O-phospho-L-threonine at 599, O-phospho-L-serine at 602
  p-KIAA1549-BRAF fusion dimer = complex of 2 KIAA1549(1-1749)-p-BRAF(381-766) fusion
  KIAA1549(1-1749)-p-BRAF(381-766) fusion: with Insertion of residues 381 to 766 at 1750 from UniProt:P15056 BRAF, O-phospho-L-serine at 446, O-phospho-L-serine at 729, O-phospho-L-threonine at 599, O-phospho-L-serine at 602
  p-PAPSS1-BRAF fusion dimer = complex of 2 PAPSS1(1-223)-p-BRAF(381-766) fusion
  PAPSS1(1-223)-p-BRAF(381-766) fusion: with Insertion of residues 381 to 766 at 224 from UniProt:P15056 BRAF, O-phospho-L-serine at 446, O-phospho-L-serine at 729, O-phospho-L-threonine at 599, O-phospho-L-serine at 602
  p-SND1-BRAF fusion dimer = complex of 2 SND1(1-593)-p-BRAF(381-766) fusion
  SND1(1-593)-p-BRAF(381-766) fusion: with Insertion of residues 381 to 766 at 594 from UniProt:P15056 BRAF, O-phospho-L-serine at 446, O-phospho-L-serine at 729, O-phospho-L-threonine at 599, O-phospho-L-serine at 602
  p-TRIM24-BRAF fusion dimer = complex of 2 TRIM24(1-510)-p-BRAF(381-766) fusion
  TRIM24(1-510)-p-BRAF(381-766) fusion: with Insertion of residues 381 to 766 at 511 from UniProt:P15056 BRAF, O-phospho-L-serine at 446, O-phospho-L-serine at 729, O-phospho-L-threonine at 599, O-phospho-L-serine at 602
  p-AGGF1-RAF1 fusion dimer = complex of 2 AGGF(1-290)-p-RAF1(279-648) fusion (AGGF1)
  AGGF(1-290)-p-RAF1(279-648) fusion (AGGF1): with Insertion of residues 279 to 648 at 291 from UniProt:P04049 RAF1, O-phospho-L-serine at 621, O-phospho-L-serine at 338, O4'-phospho-L-tyrosine at 341, O-phospho-L-threonine at 491, O-phospho-L-serine at 494
  p-AGTRAP-BRAF fusion dimer = complex of 2 AGTRAP(1-159)-p-BRAF(288-545) fusion
  AGTRAP(1-159)-p-BRAF(288-545) fusion: with Insertion of residues 288 to 545 at 160 from UniProt:P15056 BRAF, O-phospho-L-serine at 446, O-phospho-L-serine at 729, O-phospho-L-threonine at 599, O-phospho-L-serine at 602
  p-AP3B1-BRAF fusion dimer = complex of 2 AP3B1(1-859)-p-BRAF(381-766) fusion
  AP3B1(1-859)-p-BRAF(381-766) fusion: with Insertion of residues 381 to 766 at 860 from UniProt:P15056 BRAF, O-phospho-L-serine at 446, O-phospho-L-serine at 729, O-phospho-L-threonine at 599, O-phospho-L-serine at 602
  p-ATG7-BRAF fusion dimer = complex of 2 ATG7(1-693)-p-BRAF(381-766) fusion
  ATG7(1-693)-p-BRAF(381-766) fusion: with Insertion of residues 381 to 766 at 694 from UniProt:P15056 BRAF, O-phospho-L-serine at 446, O-phospho-L-serine at 729, O-phospho-L-threonine at 599, O-phospho-L-serine at 602
  p-BCL2L11-BRAF fusion dimer = complex of 2 BCL2L11(1-131)-p-BRAF(397-766) fusion
  BCL2L11(1-131)-p-BRAF(397-766) fusion: with Insertion of residues 397 to 766 at 132 from UniProt:P15056 BRAF, O-phospho-L-serine at 446, O-phospho-L-serine at 729, O-phospho-L-threonine at 599, O-phospho-L-serine at 602
  p-CLCN6-RAF1 fusion dimer = complex of 2 CLCN6(1-49)-p-RAF1(279-648) fusion
  CLCN6(1-49)-p-RAF1(279-648) fusion: with Insertion of residues 279 to 648 at 50 from UniProt:P04049 RAF1, O-phospho-L-serine at 621, O-phospho-L-serine at 338, O4'-phospho-L-tyrosine at 341, O-phospho-L-threonine at 491, O-phospho-L-serine at 494
  p-ESRP1-RAF1 fusion dimer = complex of 2 ESRP1(1-606)-p-RAF1(227-648) fusion
  ESRP1(1-606)-p-RAF1(227-648) fusion: with Insertion of residues 227 to 648 at 607 from UniProt:P04049 RAF1, O-phospho-L-serine at 621, O-phospho-L-serine at 338, O4'-phospho-L-tyrosine at 341, O-phospho-L-threonine at 491, O-phospho-L-serine at 494
  p-FAM114A2-BRAF fusion dimer = complex of 2 FAM114A2(1-327)-p-BRAF(439-766) fusion
  FAM114A2(1-327)-p-BRAF(439-766) fusion: with Insertion of residues 439 to 766 at 328 from UniProt:P15056 BRAF, O-phospho-L-serine at 446, O-phospho-L-serine at 729, O-phospho-L-threonine at 599, O-phospho-L-serine at 602
  p-FXR1-BRAF fusion dimer = complex of 2 FXR1(2-784)-p-BRAF(381-766) fusion
  FXR1(2-784)-p-BRAF(381-766) fusion: with Insertion of residues 381 to 766 at 785 from UniProt:P15056 BRAF, O-phospho-L-serine at 446, O-phospho-L-serine at 729, O-phospho-L-threonine at 599, O-phospho-L-serine at 602
  p-KDM7A-BRAF fusion dimer = complex of 2 KDM7A(1-476)-p-BRAF(439-766) fusion
  KDM7A(1-476)-p-BRAF(439-766) fusion: with Insertion of residues 439 to 766 at 477 from UniProt:P15056 BRAF, O-phospho-L-serine at 446, O-phospho-L-serine at 729, O-phospho-L-threonine at 599, O-phospho-L-serine at 602
  p-LMNA-RAF1 fusion dimer = complex of 2 LMNA(1-567)-p-RAF1(279-648) fusion
  LMNA(1-567)-p-RAF1(279-648) fusion: with Insertion of residues 279 to 648 at 568 from UniProt:P04049 RAF1, O-phospho-L-serine at 621, O-phospho-L-serine at 338, O4'-phospho-L-tyrosine at 341, O-phospho-L-threonine at 491, O-phospho-L-serine at 494
  p-BRAF-MACF1 fusion dimer = complex of 2 p-BRAF(1-380)-MACF1(600-7388) fusion
  p-BRAF(1-380)-MACF1(600-7388) fusion: with Insertion of residues 600 to 7388 at 381 from UniProt:Q9UPN3 MACF1, O-phospho-L-serine at 446, O-phospho-L-serine at 729, O-phospho-L-threonine at 599, O-phospho-L-serine at 602
  p-MPRIP-RAF1 fusion dimer = complex of 2 MPRIP(2-1015)-p-RAF1(279-648) fusion
  MPRIP(2-1015)-p-RAF1(279-648) fusion: with Insertion of residues 279 to 648 at 1016 from UniProt:P04049 RAF1, O-phospho-L-serine at 621, O-phospho-L-serine at 338, O4'-phospho-L-tyrosine at 341, O-phospho-L-threonine at 491, O-phospho-L-serine at 494
  p-PAPD7-RAF1 fusion dimer = complex of 2 PAPD7(1-653)-p-RAF1(331-648) fusion (TENT4A)
  PAPD7(1-653)-p-RAF1(331-648) fusion (TENT4A): with Insertion of residues 331 to 648 at 654 from UniProt:P04049 RAF1, O-phospho-L-serine at 621, O-phospho-L-serine at 338, O4'-phospho-L-tyrosine at 341, O-phospho-L-threonine at 491, O-phospho-L-serine at 494
  p-QKI-BRAF fusion dimer = complex of 2 QKI(1-504)-p-RAF1(278- 648) fusion
  QKI(1-504)-p-RAF1(278- 648) fusion: with Insertion of residues 278 to 648 at 505 from UniProt:P04049 RAF1, O-phospho-L-serine at 446, O-phospho-L-serine at 729, O-phospho-L-threonine at 599, O-phospho-L-serine at 602
  p-TRAK1-RAF1 fusion dimer = complex of 2 TRAK1(1-325)-p-RAF1(279-648) fusion
  TRAK1(1-325)-p-RAF1(279-648) fusion: with Insertion of residues 279 to 648 at 326 from UniProt:P04049 RAF1, O-phospho-L-serine at 621, O-phospho-L-serine at 338, O4'-phospho-L-tyrosine at 341, O-phospho-L-threonine at 491, O-phospho-L-serine at 494
  p-ZC3HAV1-BRAF fusion dimer = complex of 2 ZC3HAV1(2-624)-p-BRAF(439-766) fusion
  ZC3HAV1(2-624)-p-BRAF(439-766) fusion: with Insertion of residues 439 to 766 at 625 from UniProt:P15056 BRAF, O-phospho-L-serine at 446, O-phospho-L-serine at 729, O-phospho-L-threonine at 599, O-phospho-L-serine at 602
  RAF activating kinases = any of p-S299,S302,T452,T455,S582 ARAF, p-S338,Y341,T491,S494,S621 RAF1, p-S446,T599,S602,S729 BRAF, MyrG-p-Y419-SRC, JAK2, p-2S MAP2K homo/heterodimers, p-T286-CaMKII dodecamer:CALM1:4xCa2+
  p-S299,S302,T452,T455,S582 ARAF: with O-phospho-L-serine at 582, O-phospho-L-serine at 299, O4'-phospho-L-tyrosine at 302, O-phospho-L-threonine at 452, O-phospho-L-threonine at 455
  p-S338,Y341,T491,S494,S621 RAF1: with O-phospho-L-serine at 621, O4'-phospho-L-tyrosine at 341, O-phospho-L-serine at 338, O-phospho-L-threonine at 491, O-phospho-L-serine at 494
  p-S446,T599,S602,S729 BRAF: with O-phospho-L-serine at 446, O-phospho-L-serine at 729, O-phospho-L-threonine at 599, O-phospho-L-serine at 602
  MyrG-p-Y419-SRC: with N-myristoylglycine at 2, O4'-phospho-L-tyrosine at 419
  p-2S MAP2K homo/heterodimers = any of p-2S MAP2K1:p-2S MAPK2K2 heterodimer, p-S218,S222 MAP2K1 dimer, p-S222,S226 MAP2K2 dimer
  p-2S MAP2K1:p-2S MAPK2K2 heterodimer = complex of p-S218,S222-MAP2K1, p-S222,S226-MAP2K2
  p-S218,S222-MAP2K1: with O-phospho-L-serine at 218, O-phospho-L-serine at 222
  p-S222,S226-MAP2K2: with O-phospho-L-serine at 222, O-phospho-L-serine at 226
  p-S218,S222 MAP2K1 dimer = complex of 2 p-S218,S222-MAP2K1
  p-S222,S226 MAP2K2 dimer = complex of 2 p-S222,S226-MAP2K2
  p-T286-CaMKII dodecamer:CALM1:4xCa2+ = complex of 12 CALM1:4xCa2+, p-T286-CAMK2 dodecamer
  CALM1:4xCa2+ = complex of 4 Ca2+, CALM1
  p-T286-CAMK2 dodecamer = complex of 12 p-T286-CAMK2A,p-T287-CAMK2B,(p-T287-CAMK2D,p-T287-CAMK2G)
  p-T286-CAMK2A,p-T287-CAMK2B,(p-T287-CAMK2D,p-T287-CAMK2G) = any of p-T286-CAMK2A, p-T287-CAMK2B, p-T287-CAMK2D, p-T287-CAMK2G
  p-T286-CAMK2A: with O-phospho-L-threonine at 286
  p-T287-CAMK2B: with O-phospho-L-threonine at 287
  p-T287-CAMK2D: with O-phospho-L-threonine at 287
  p-T287-CAMK2G: with O-phospho-L-threonine at 287
Evidence (PubMed): 21424530, 18974108, 24135138, 23583981, 25907612, 22745804, 20526349, 25204415, 15630448, 24345920
Followed by: step 2

(2) p-BRAF and RAF fusion dimers bind MAP2Ks and MAPKs
BRAF and RAF fusion proteins expressed in cancer constitutively activate downstream signaling and promote cellular transformation (Jones et al, 2008; Cin et al, 2011; Palanisamy et al, 2010; Ciampi et al, 2005; Stransky et al, 2014; Hutchinson et al, 2013; Zhang et al, 2013; Lee et al, 2012; Ricarte-Filho et al, 2013; reviewed in Lavoie and Therrien et al, 2015). Recruitment of MAP2Ks and MAPKs to the fusion dimers may occur in conjunction with scaffold proteins as is the case for WT RAF dimers, however this has not been studied in detail.
Equation: MAP2K homo/heterodimers + p-BRAF/RAF fusion dimers + RAF/MAPK scaffolds + MAPKs -> p-BRAF/RAF fusion dimers:MAP2Ks:MAPKs:scaffold proteins
Takes place in: cytosol
Negative regulators: p21 RAS:GTP:activated RAF1 homo/heterodimer:PEBP1 [plasma membrane]
Where:
  MAP2K homo/heterodimers = any of MAP2K1 dimer, MAP2K1:MAPK2K2 heterodimer, MAP2K2 dimer
  MAP2K1 dimer = complex of 2 MAP2K1
  MAP2K1:MAPK2K2 heterodimer = complex of MAP2K1, MAP2K2
  MAP2K2 dimer = complex of 2 MAP2K2
  RAF/MAPK scaffolds = any of p-S311 KSR1:MARK3, KSR2, IQGAP1, CNKSR1, CNKSR2, ARRB1, ARRB2, Focal Adhesion/Focal contacts
  p-S311 KSR1:MARK3 = complex of p-S311 KSR1, MARK3
  p-S311 KSR1: with O-phospho-L-serine at 311
  Focal Adhesion/Focal contacts = complex of F-actin, Vinculin bound to alphaIIbbeta3
  Vinculin bound to alphaIIbbeta3 = complex of Vinculin bound to PIP2, Focal complex
  Vinculin bound to PIP2 = complex of VCL(1-1134), PIP2
  PIP2 = 1-phosphatidyl-1D-myo-inositol 4,5-bisphosphate(5-)
  Focal complex = complex of Integrin alphaIIb beta3 ECM ligands, Integrin binding divalent cations, Integrin alphaIIb beta3:p-Y530-SRC:CSK:Talin:RIAM complex
  Integrin alphaIIb beta3 ECM ligands = any of fibrin monomer, FN1(32-2477), VWF(23-763)
  fibrin monomer = complex of 2 FGA, 2 FGB, 2 FGG
  Integrin binding divalent cations = any of Ca2+, Mn2+, Mg2+
  Integrin alphaIIb beta3:p-Y530-SRC:CSK:Talin:RIAM complex = complex of Integrin alphaIIb beta3:p-Y530-SRC:CSK, Talin:RIAM complex
  Integrin alphaIIb beta3:p-Y530-SRC:CSK = complex of p-Y530-SRC:CSK, αIIbβ3
  p-Y530-SRC:CSK = complex of CSK, p(Y530)-SRC
  p(Y530)-SRC: with O4'-phospho-L-tyrosine at 530, N-myristoylglycine at 2
  αIIbβ3 = complex of ITGA2B(32-1039), ITGB3
  Talin:RIAM complex = complex of TLN1, Rap1-GTP:PIP2:RIAM
  Rap1-GTP:PIP2:RIAM = complex of PIP2, APBB1IP, RAP1:GTP
  RAP1:GTP = complex of RAP1, GTP
  RAP1 = any of RAP1A, RAP1B
  MAPKs = any of MAPK1, MAPK3
  p-BRAF/RAF fusion dimers:MAP2Ks:MAPKs:scaffold proteins = complex of MAP2K homo/heterodimers, p-BRAF/RAF fusion dimers, RAF/MAPK scaffolds, MAPKs
  p21 RAS:GTP:activated RAF1 homo/heterodimer:PEBP1 = complex of p21RAS:GTP:activated RAF1 homo/heterodimer, PEBP1
  p21RAS:GTP:activated RAF1 homo/heterodimer = complex of p-S338,Y341,T491,S494,S621 RAF1, YWHAB dimer, p21 RAS:GTP, 'activator' RAFs
  YWHAB dimer = complex of 2 YWHAB
  p21 RAS:GTP = complex of GTP, mature p21 RAS
  mature p21 RAS = any of S-Farn-Me-PalmS KRAS4A, S-Farn-Me PalmS NRAS, S-Farn-Me-2xPalmS HRAS, S-Farn-Me KRAS4B
  S-Farn-Me-PalmS KRAS4A: with S-farnesyl-L-cysteine methyl ester at 186, S-palmitoyl-L-cysteine at 180
  S-Farn-Me PalmS NRAS: with S-farnesyl-L-cysteine methyl ester at 186, S-palmitoyl-L-cysteine at 181
  S-Farn-Me-2xPalmS HRAS: with S-farnesyl-L-cysteine methyl ester at 186, S-palmitoyl-L-cysteine at 181, S-palmitoyl-L-cysteine at 184
  S-Farn-Me KRAS4B: with S-farnesyl-L-cysteine methyl ester at 185
  'activator' RAFs = any of p-S446,S729-BRAF, p-S299,S302,T452,T455,S582 ARAF, p-S338,Y341,T491,S494,S621 RAF1, p-S446,T599,S602,S729 BRAF, p-S311,Y602 KSR1
  p-S446,S729-BRAF: with O-phospho-L-serine at 446, O-phospho-L-serine at 729
  p-S311,Y602 KSR1: with O-phospho-L-serine at 311, O4'-phospho-L-tyrosine at 602
Evidence (PubMed): 21424530, 18974108, 24135138, 23583981, 25907612, 22745804, 20526349, 25204415, 15630448, 24345920
Followed by: step 3

(3) p-BRAF and RAF fusion dimers phosphorylate MAP2Ks
BRAF and RAF fusion dimers constitutively phosphorylate MAP2Ks (Jones et al, 2008; Cin et al, 2011; Palanisamy et al, 2010; Ciampi et al, 2005; Stransky et al, 2014; Hutchinson et al, 2013; Zhang et al, 2013; Lee et al, 2012; Ricarte-Filho et al, 2013; reviewed in Lavoie and Therrien et al, 2015).
Equation: p-BRAF/RAF fusion dimers:MAP2Ks:MAPKs:scaffold proteins + 2 ATP -> 2 ADP + p-BRAF/RAF fusion dimers:p-2S MAP2Ks:MAPKs:scaffold proteins
Takes place in: cytosol
Catalyst: p-BRAF/RAF fusion dimers:MAP2Ks:MAPKs:scaffold proteins, protein serine/threonine kinase activity (EC 2.7.11.-)
Where:
  p-BRAF/RAF fusion dimers:p-2S MAP2Ks:MAPKs:scaffold proteins = complex of p-BRAF/RAF fusion dimers, RAF/MAPK scaffolds, MAPKs, p-2S MAP2K homo/heterodimers
Evidence (PubMed): 21424530, 18974108, 24135138, 23583981, 25907612, 22745804, 20526349, 25204415, 15630448, 24345920
Followed by: step 4

(4) MAPKs are phosphorylated downstream of BRAF and RAF fusion dimers
MAPKs are phosphorylated downstream of constitutively active BRAF and RAF fusion proteins (Jones et al, 2008; Cin et al, 2011; Palanisamy et al, 2010; Ciampi et al, 2005; Stransky et al, 2014; Hutchinson et al, 2013; Zhang et al, 2013; Lee et al, 2012; Ricarte-Filho et al, 2013; reviewed in Lavoie and Therrien et al, 2015).
Equation: p-BRAF/RAF fusion dimers:p-2S MAP2Ks:MAPKs:scaffold proteins + 2 ATP -> 2 ADP + p-BRAF/RAF fusion dimers:p-2S MAP2Ks:p-T,Y MAPKs:scaffold proteins
Takes place in: cytosol
Catalyst: p-BRAF/RAF fusion dimers:p-2S MAP2Ks:MAPKs:scaffold proteins, protein serine/threonine kinase activity (EC 2.7.11.-)
Where:
  p-BRAF/RAF fusion dimers:p-2S MAP2Ks:p-T,Y MAPKs:scaffold proteins = complex of p-T,Y MAPKs, p-BRAF/RAF fusion dimers, RAF/MAPK scaffolds, p-2S MAP2K homo/heterodimers
  p-T,Y MAPKs = any of p-T202,Y204-MAPK3, p-T185,Y187-MAPK1
  p-T202,Y204-MAPK3: with O-phospho-L-threonine at 202, O4'-phospho-L-tyrosine at 204
  p-T185,Y187-MAPK1: with O-phospho-L-threonine at 185, O4'-phospho-L-tyrosine at 187
Evidence (PubMed): 21424530, 18974108, 24135138, 23583981, 25907612, 22745804, 20526349, 25204415, 15630448, 24345920
Followed by: step 5

(5) Dissociation of BRAF/RAF fusion complex
After phosphorylation by MAP2Ks, the scaffolded kinase complex assembled by BRAF and RAF fusion dimers presumably dissociates, as is the case for WT complexes (Jones et al, 2008; Cin et al, 2011; Palanisamy et al, 2010; Ciampi et al, 2005; Stransky et al, 2014; Hutchinson et al, 2013; Zhang et al, 2013; Lee et al, 2012; Ricarte-Filho et al, 2013; reviewed in Lavoie and Therrien et al, 2015).
Equation: p-BRAF/RAF fusion dimers:p-2S MAP2Ks:p-T,Y MAPKs:scaffold proteins -> p-T,Y MAPKs + p-BRAF/RAF fusion dimers + RAF/MAPK scaffolds + p-2S MAP2K homo/heterodimers
Takes place in: cytosol
Evidence (PubMed): 21424530, 18974108, 24135138, 23583981, 25907612, 22745804, 20526349, 25204415, 15630448, 24345920

Genes (63): AGGF1, AGK, AGTRAP, AKAP9, AP3B1, APBB1IP, ARAF, ARRB1, ARRB2, ATG7, BCL2L11, BRAF, CALM1, CAMK2A, CAMK2B, CAMK2D, CAMK2G, CLCN6, CNKSR1, CNKSR2, CSK, ESRP1, FAM114A2, FAM131B, FGA, FGB, FGG, FN1, FXR1, HRAS, IQGAP1, ITGA2B, ITGB3, JAK2, KDM7A, KIAA1549, KRAS, KSR1, KSR2, LMNA, MAP2K1, MAP2K2, MAPK1, MAPK3, MARK3, MPRIP, NRAS, PAPSS1, PEBP1, QKI, RAF1, RAP1A, RAP1B, SND1, SRC, TENT4A, TLN1, TRAK1, TRIM24, VCL, VWF, YWHAB, ZC3HAV1